Fbxw7: innate immunity interactions
Curated in InnateDB. Organism: Mus musculus.

- MTOR interacts with Fbxw7 (physical association). anti tag coimmunoprecipitation, kidney cell line, PMID 18787170